Participants:
- 3-iodo-L-thyronine [3-iodo-L-thyronine zwitterion]: CHEBI:232627; formula C15H14INO4, charge 0; SMILES [NH3+][C@@H](Cc1ccc(Oc2ccc(O)cc2)c(I)c1)C(=O)[O-]
- iodide: CHEBI:16382; formula I, charge -1; SMILES [I-]
- A [hydrogen acceptor]: CHEBI:13193; formula R, charge 0; SMILES *
- H(+) [hydron]: CHEBI:15378; formula H, charge 1; SMILES [H+]
- 3,3'-diiodo-L-thyronine [3,3'-diiodo-L-thyronine zwitterion]: CHEBI:176514; formula C15H13I2NO4, charge 0; SMILES [NH3+][C@@H](Cc1ccc(Oc2ccc(O)c(I)c2)c(I)c1)C(=O)[O-]
- AH2 [hydrogen donor]: CHEBI:17499; formula H2R, charge 0; SMILES [H]*[H]
Reaction SMILES (left to right): [NH3+][C@@H](CC1=CC=C(OC2=CC=C(O)C=C2)C(I)=C1)C(=O)[O-].[I-].*.[H+]>>[NH3+][C@@H](CC1=CC=C(OC2=CC(I)=C(O)C=C2)C(I)=C1)C(=O)[O-].[H]*[H]
Status: approved, chemically balanced.

Enzymes curated in Swiss-Prot (10 proteins, 10 organisms):
- Mus musculus (Mouse): Dio1, Type I iodothyronine deiodinase (Q61153; physiological direction right-to-left; experimental; PMID:18821722)
- Canis lupus familiaris (Dog) (Canis familiaris): DIO1, Type I iodothyronine deiodinase (P49894; physiological direction right-to-left; by similarity)
- Felis catus (Cat) (Felis silvestris catus): DIO1, Type I iodothyronine deiodinase (Q6V915; physiological direction right-to-left; by similarity)
- Gallus gallus (Chicken): DIO1, Type I iodothyronine deiodinase (O42411; physiological direction right-to-left; by similarity)
- Homo sapiens (Human): DIO1, Type I iodothyronine deiodinase (P49895; physiological direction right-to-left; by similarity)
- Oryctolagus cuniculus (Rabbit): DIO1, Type I iodothyronine deiodinase (A4GT88; physiological direction right-to-left; by similarity)
- Rattus norvegicus (Rat): Dio1, Type I iodothyronine deiodinase (P24389; physiological direction right-to-left; by similarity)
- Suncus murinus (Asian house shrew) (Musk shrew): DIO1, Type I iodothyronine deiodinase (Q95N00; physiological direction right-to-left; by similarity)
- Sus scrofa (Pig): DIO1, Type I iodothyronine deiodinase (Q6QN13; physiological direction right-to-left; by similarity)
- Xenopus laevis (African clawed frog): dio1, Type I iodothyronine deiodinase (Q2QEI3; physiological direction right-to-left; by similarity)

Literature: PMID:18821722

These participants make up RHEA:83783: 3-iodo-L-thyronine + iodide + A + H(+) = 3,3'-diiodo-L-thyronine + AH2
Cross-references: MetaCyc RXN-12030
